MNXR123526: C87-trans-mycolate O-mycolyltransferase

Reaction: 6-O-trans-methoxy-mycolyl-beta-D-mannopyranosyl-1-phosphoheptaprenol (MNXM10388) + polyketide synthase PKS13 (MNXM145874) = a C86-trans-methoxy-mycolate-[pks13] (MNXM10861) + D-mannopyranosyl-1-phosphoheptaprenol (MNXM3574)
Not balanced or not checked.
Compounds:
- 6-O-trans-methoxy-mycolyl-beta-D-mannopyranosyl-1-phosphoheptaprenol (MNXM10388; metacycM:CPD1G-106), C127H236O12P, charge -1, SMILES CCCCCCCCCCCCCCCCCCCCCCCCCCC(C(=O)OC[C@H]1O[C@H](OP(=O)([O-])OC/C=C(\C)CC/C=C(\C)CC/C=C(\C)CC/C=C(\C)CC/C=C(\C)CC/C=C(\C)CCC=C(C)C)[C@@H](O)[C@@H](O)[C@@H]1O)[C@H](O)CCCCCCCCCCCCCCCC1CC1C(C)CCCCCCCCCCCCCCCC(OC)C(C)CCCCCCCCCCCCCCCCCC
- polyketide synthase PKS13 (MNXM145874; metacycM:Polyketide-synthase-PKS13), H4*, charge 0, SMILES [H][*]([H])([H])[H]
- a C86-trans-methoxy-mycolate-[pks13] (MNXM10861; metacycM:C86-trans-methoxy-mycolate-pks13), C86H169O3*, charge 0, SMILES [*]C(=O)C(CCCCCCCCCCCCCCCCCCCCCCCCCC)[C@H](O)CCCCCCCCCCCCCCCC1CC1C(C)CCCCCCCCCCCCCCCC(OC)C(C)CCCCCCCCCCCCCCCCCC
- D-mannopyranosyl-1-phosphoheptaprenol (MNXM3574; metacycM:CPD1G-69), C41H68O9P, charge -1, SMILES CC(C)=CCC/C(C)=C/CC/C(C)=C/CC/C(C)=C/CC/C(C)=C/CC/C(C)=C/CC/C(C)=C/COP(=O)([O-])O[C@H]1O[C@H](CO)[C@@H](O)[C@H](O)[C@@H]1O

The same reaction in each source database:
- MetaCyc RXN1G-290 (C87-trans-mycolate O-mycolyltransferase): a C86-trans-methoxy-mycolate-[pks13] + D-mannopyranosyl-1-phosphoheptaprenol => 6-O-trans-methoxy-mycolyl-beta-D-mannopyranosyl-1-phosphoheptaprenol + polyketide synthase PKS13
